Melittin (gene MELT, UniProt P01501, HMDBP13930); also called MEL, MLT, Allergen Api m 3, Allergen Api m III

Organism: Apis mellifera
Specific function: Melittin: Main toxin of bee venom with strong hemolytic activity and antimicrobial activity (PubMed:5794226, PubMed:5139482, PubMed:4057243, PubMed:24512991). It has enhancing effects on bee venom phospholipase A2 activity (PubMed:4371280). This amphipathic toxin binds to negatively charged membrane surface and forms pore by inserting into lipid bilayers inducing the leakage of ions and molecules and the enhancement of permeability that ultimately leads to cell lysis (PubMed:6830776, PubMed:4057243, PubMed:3666135). It acts as a voltage-gated pore with higher selectivity for anions over cations (PubMed:6269667). The ion conductance has been shown to be voltage-dependent (PubMed:7061434). Self-association of melittin in membranes is promoted by high ionic strength, but not by the presence of negatively charged lipids (PubMed:3443079). In vivo, intradermal injection into healthy human volunteers produce sharp pain sensation and an inflammatory response (PubMed:26983715). It produces pain by activating primary nociceptor cells directly and indirectly due to its ability to activate plasma membrane phospholipase A2 and its pore-forming activity (PubMed:26983715).Melittin-S: 1.4-fold less hemolytic and adopts a less organized secondary structure than melittin.Melittin-2: Has strong hemolytic activity (PubMed:5139482).
Domains: Melittin (PF01372)

Gene Ontology:
Biological process: hemolysis in other organism; ion transport
Cellular component: other organism cell membrane; pore complex; extracellular region
Molecular function: protein kinase inhibitor activity; toxin activity; porin activity

References:
PMID 6309516, PMID 5592400, PMID 20472009, PMID 20403370, PMID 4371280, PMID 5794226, PMID 5139482, PMID 850023, PMID 456586, PMID 7378451, PMID 6269667, PMID 7061434, PMID 6830776, PMID 3443079, PMID 3666135, PMID 10669014, PMID 11509361, PMID 24512991, PMID 2187536, PMID 26983715, PMID 28536009